Relations of Homo sapiens ZMAT2 in Comparative Toxicogenomics Database, through Pathway Commons
Pathway Commons computed the links between genes from records about chemicals. Many just mean that two genes share a chemical or a treatment in the cited papers.

ZMAT2 is affected by 17beta-estradiol [PMID 22217510]; CGP 52608 [PMID 28238834]; Copper [PMID 24690739]; Yessotoxin [PMID 30679557]; acrolein [PMID 32699268]; aflatoxin B1 [PMID 27153756]; alpha-pinene [PMID 32699268]; aristolochic acid A [PMID 33212167]; benzo[a]pyrene [PMID 33278487]; bisphenol A [PMID 25181051, 33221593, 33670352]; dicrotophos [PMID 28302478]; disulfiram [PMID 24690739]; doxorubicin [PMID 29803840]; norethisterone acetate [PMID 22217510]; ozone [PMID 32699268]; torkinib [PMID 30679557]; volatile organic compound [PMID 32699268].
ZMAT2 is in a complex with RORA.